Organisms with evidence: Desulfovibrio fructosivorans, Thermococcus kodakarensis KOD1
Source: MetaCyc

Reaction steps:
1. NADP+ + H2 <=> NADPH + H+ (EC 1.12.1.3)
   enzyme: hydrogenase [Pyrococcus furiosus], encoded by hydD (PF0893) + hydA (PF0894); activated by FAD
   enzyme: NADP-dependent hydrogenase [Desulfovibrio fructosovorans], encoded by hndA, hndB, hndC, hndD

Genes (6): hydD, hydA, hndA, hndB, hndC, hndD

Pathway name: hydrogen oxidation III (anaerobic, NADP)

Identifier: PWY-6512
Pathway class: Hydrogen Oxidation
Expected taxonomic range: Archaea; Bacteria
References: PMID 623496, 11790758, 16887623, 2154378, 12591889, 7751270, 2227457, 7462143

Summary:
General Background

Sulfate-reducing bacteria belonging to the genus Desulfovibrio use oxidized sulfur compounds as their terminal electron acceptors. Many Desulfovibrio species can use H2 as a sole source of electrons and energy under anaerobic conditions [PMID 623496]. The hydrogen oxidation is thought to take place on the periplasmic side of the inner membrane, and the electrons are transferred to the membrane bound electron transfer chain, resulting the creation of a proton motive force.

Alternatively, these organisms can produce hydrogen when growing fermentatively on a suitable carbon source (such as lactate and pyruvate) in the absence of sulfate as an electron acceptor. The oxidation of these compounds occurs in the cytoplasm.

It has also been demonstrated that hydrogen is successively produced and consumed during the degradation of organic compounds even in the presence of sulfate [PMID 7462143].

The bacterium Desulfovibrio fructosivorans possesses four types of hydrogenases - a periplasmic [NiFe] hydrogenase [PMID 2154378, 2227457], a cytoplasmic NADP-dependent hydrogenase [PMID 7751270], a periplasmic [Fe] hydrogenase [PMID 16887623], and a fourth, uncharacterized hydrogenase [PMID 11790758]. When studying soluble cell extracts of the organism, a 10-fold induction of NADP reduction was observed when H2 was present, but no H2-dependent NAD reduction ever occurred. The genes encoding the four subunits of the cytoplasmic NADP-dependent dehydrogenase have been cloned [PMID 7751270].

An NADP-dependent [NiFe]-hydrogenase has also been characterized from the cytoplasm of the hyperthermophilic archaeon Thermococcus kodakarensis KOD1. This enzyme was also composed of four subunits, and had an optimum temperature of 95 °C [PMID 12591889].
